Text mining of the figure suggests these Homo sapiens genes: NUDT3, TPK1

Caption: The inositol pyrophosphate (PP-InsP) metabolic pathway. This graphic incorporates a proposal [,] that the pathway for 1,5-InsP8 turnover principally comprises a cyclical interconversion of InsP6, 5-InsP7, 1,5-InsP8, and 1-InsP7. ITPK1 = inositol 3,4,5,6-tetrakisphosphate 1-kinase; IP6K = inositol hexakisphosphate 5-kinase; PPIP5K = diphosphoinositol pentakisphosphate 1-kinase (in addition to hosting a self-contained kinase domain, this class of enzyme also contains a phosphatase domain that possesses 1,5-InsP8 1-phosphatase activity [,,]); DIPP = diphosphoinositol polyphosphate phosphatase.
Paper: Metabolism and Functions of Inositol Pyrophosphates: Insights Gained from the Application of Synthetic Analogues. Stephen B. Shears, et al. Molecules. 2020 Oct;25(19):4515. PMC7583957, F1
Pathway figure: Inositol pyrophosphate (PP-InsP) metabolic pathway
